Organism: Homo sapiens

Complexes listed under this subunit:
- [this subunit] x2 [PDB; PDB:2ha8]
- HT_SC_Cluster114: GARS1, [this subunit] [Compleat]

Subunit: TARBP1